oxalate biosynthesis

Organisms with evidence: Dianthus caryophyllus
Source: PlantCyc 17.0

Identifier: PWY-6699
Pathway class: Carboxylic Acid Biosynthesis
Expected taxonomic range: Viridiplantae; Fungi
References: PMID 17654546, 11553780, 6712607, 7947743, 179820, 3132096, 8590475, 17244616, 16342930

Summary:
Oxalate is the most oxidized two-carbon compound. It is made in high concentrations by some plants and fungi and can reach high micromolar concentrations in soil. Oxalate is toxic to mammals but is metabolized by many bacteria and plants by various pathways. Numerous filamentous fungi, including the food biotechnology fungus Aspergillus niger, the opportunistic human pathogen Aspergillus fumigatus, the phytopathogenic fungi Botryotinia fuckeliana and Sclerotinia sclerotiorum, as well as many brown-rot and white-rot basidiomycetes, are able to efficiently produce large quantities of oxalate [PMID 3132096, 10500844]. It is known that oxalate secretion is associated with fungal pathogenesis [PMID 3132096, 11810498, 15502012, 15962786]. In the wood-rotting fungus Fomitopsis palustris oxalate is formed as the product of glucose metabolism via oxaloacetate [PMID 11553780]. There are three potential routes for production of oxalate in fungi: oxidation of glyoxylate (EC 1.2.3.5) [PMID 6712607], oxidation of glycolaldehyde [PMID 7947743], and hydrolysis of oxaloacetate (EC 3.7.1.1) [PMID 179820]. However, the results of studies of 14CO2 incorporation into the metabolite pools of Aspergillus niger indicated that oxalate is derived from oxaloacetate [PMID 3132096]. Thus, while oxalate is generated through several different biochemical pathways in fungi, oxaloacetate acetylhydrolase-catalyzed hydrolytic cleavage of oxaloacetate is believed to be an especially important route [PMID 3132096]. The enzymatic formation of oxalate and acetate from oxaloacetate has been first reported in 1956, from the mold Aspergillus niger. That enzyme was not purified at the time, but it was shown that it required manganese. In subsequent studies the enzyme was partially purified [PMID 179820] and a mutant was obtained [PMID 8590475]. The OAHA gene encoding the enzyme has been identified in Aspergillus niger and cloned from the fungus Botryotinia fuckeliana [PMID 17244616]. While the enzyme is most common in fungi, its activity has been described in some plants, especially those of the genus Oxalis [PMID 16749035, 16656975, 16342929, 16395587]. The petal death protein from the flowering plant Dianthus caryophyllus has been purified and shown to possess oxaloacetate acetylhydrolase activity in addition to 2-alkylmalate C–C bond lyase activity [PMID 16342930].

Reaction steps:
1. oxaloacetate + H2O => oxalate + acetate + H+ (EC 3.7.1.1; OXALOACETASE-RXN)
   no enzyme is linked to this step in the database
